coiled-coil domain-containing protein 15
KEGG ortholog K16752
Symbol: CCDC15

[Functional classification]
* KEGG Orthology (KO) > Brite Hierarchies > Protein families: genetic information processing > Chromosome and associated proteins
* Chromosome and associated proteins > Eukaryotic type > Centrosome formation proteins > Other centriole associated proteins

[Genes in model organisms]
* Homo sapiens (human): CCDC15
* Mus musculus (house mouse): Ccdc15
* Rattus norvegicus (rat): Ccdc15
* Danio rerio (zebrafish): ccdc15

[References]
* Jakobsen L et al. Novel asymmetrically localizing components of human centrosomes identified by complementary proteomics methods. EMBO J 30:1520-35 (2011) PMID:21399614
